agar degradation locus of Pseudoalteromonas atlantica T6c (PUL0706)
============================================================

Experimentally studied polysaccharide utilization locus (dbCAN-PUL).
Substrate: agar
Direction: degradation
Organism: Pseudoalteromonas atlantica T6c
Genome: NC_008228.1, 929370-998729
Loci: PATL_RS04110-PATL_RS04320 (Patl_0804-Patl_0846)
Evidence: RNA-seq, growth assay
PMID: 37265394
CAZyme families: CE20|CE20,GH117|GH117,GH140,GH16_12,GH16_14,GH2,GH29,GH3,GH43_12|CBM91,GH43_2|CBM6,GH86
Paper: Constructing Marine Bacterial Metabolic Chassis for Potential Biorefinery of Red Algal Biomass and Agaropectin Wastes. 37265394, ACS Synth Biol. 2023 Jun 16;12(6):1782-1793. doi: 10.1021/acssynbio.3c00063. Epub 2023 Jun 2.

Marine red algal biomass is a promising feedstock for sustainable production of value-added chemicals. However, the major constituents of red algal biomass, such as agar and carrageenan, are not easily assimilated by most industrial metabolic chassis developed to date. Synthetic biology offers a solution by utilizing nonmodel organisms as metabolic chassis for consolidated biological processes. In this study, the marine heterotrophic bacterium Pseudoalteromonas atlantica T6c was harnessed as a metabolic chassis to produce value-added chemicals from the affordable red algal galactans or agaropectin, a byproduct of industrial agarose production. To construct a heterologous gene expression device in P. atlantica T6c, promoters related to agar metabolism were screened from the differentially expressed genes using RNA-Seq analysis. The expression device was built and tested with selected promoters fused to a reporter gene and tuned by incorporation of a cognate repressor predicted from the agar-specific polysaccharide utilization locus. The feasibility of the marine bacterial metabolic chassis was examined by introducing the biosynthetic gene clusters of beta-carotene and violacein. Our results demonstrate that the metabolic chassis platform enables direct conversion of low-cost red algal galactans or industrial waste agaropectin into valuable bioactive pigments without any pretreatment of biomass. The developed marine bacterial chassis could potentially be used in a biorefinery framework to produce value-added chemicals from marine algal galactans.

Genes in order:

PATL_RS04110, 1-2577 (+): CAZyme, GH2
PATL_RS04115, 2590-3477 (+): CAZyme, GH16_14
PATL_RS04120, 3584-4252 (-): putative glycoside hydrolase
PATL_RS04125, 4281-5780 (-): tryptophan halogenase family protein
PATL_RS04130, 5871-7571 (-): Ig-like domain-containing protein
PATL_RS04135, 7646-11302 (-): TonB-dependent receptor
PATL_RS04140, 11997-13349 (+): CAZyme, GH43_2 + CBM6
PATL_RS04145, 13394-14308 (+): 3-keto-disaccharide hydrolase
PATL_RS04150, 14305-15597 (+): CAZyme, GH117 + GH117
PATL_RS04155, 15651-15956 (+): porin family outer membrane protein
PATL_RS04160, 16026-17444 (-): DUF1501 domain-containing protein
PATL_RS04165, 17454-20678 (-): transporter, TC 1.B.14.17.1
PATL_RS04170, 20687-21928 (-): peptidylglycine monooxygenase
PATL_RS04175, 21931-23328 (-): c-type cytochrome domain-containing protein
PATL_RS04180, 23498-24379 (+): transcription factor, HTH_AraC,HTH_AraC,DBD-SUPERFAMILY + 0036286,DBD-SUPERFAMILY + 0035607
PATL_RS04185, 24517-26088 (-): sulfatase family protein
PATL_RS04190, 26104-27987 (-): arylsulfatase
PATL_RS04195, 27990-31229 (-): CAZyme, GH2
PATL_RS04200, 31395-31751 (+): L-rhamnose mutarotase
PATL_RS04205, 31913-33517 (+): CAZyme, GH29
PATL_RS04210, 33559-34923 (+): CAZyme, GH16_12
PATL_RS04215, 35098-37299 (-): CAZyme, GH3
PATL_RS04220, 37409-39292 (+): sulfatase-like hydrolase/transferase
PATL_RS04225, 39289-40167 (+): transcription factor, HTH_AraC,HTH_AraC,DBD-SUPERFAMILY + 0035607,DBD-SUPERFAMILY + 0035607
PATL_RS04230, 40187-41674 (+): SGNH/GDSL hydrolase family protein
PATL_RS04235, 41720-43252 (+): sulfatase family protein
PATL_RS04240, 43364-45271 (-): CAZyme, CE20 + CE20
PATL_RS04245, 45322-46914 (-): CAZyme, GH29
PATL_RS04250, 47295-50234 (+): CAZyme, GH2
PATL_RS04255, 50224-51861 (+): CAZyme, GH140
PATL_RS04260, 51866-53344 (+): mannitol dehydrogenase family protein
PATL_RS04265, 53357-54925 (+): transporter, TC 2.A.21.3.2
PATL_RS04270, 54948-55895 (+): signal transduction protein, PfkB
PATL_RS04275, 55895-56818 (+): alpha/beta hydrolase
PATL_RS04280, 56887-57657 (-): hypothetical protein
PATL_RS04285, 58115-61066 (+): CAZyme, GH86
PATL_RS04290, 61067-62023 (-): IS110-like element IS492 family transposase
PATL_RS04295, 62313-62528 (+): hypothetical protein
PATL_RS04300, 63079-64719 (-): CAZyme, GH43_12 + CBM91
PATL_RS04305, 64841-65695 (-): CAZyme, GH16_14
PATL_RS04310, 66340-67389 (-): aromatic ring-hydroxylating oxygenase subunit alpha
PATL_RS04315, 67652-68347 (+): transcription factor, GntR,DBD-SUPERFAMILY + 0039384
PATL_RS04320, 68449-69360 (-): transcription factor, HTH_1,DBD-SUPERFAMILY + 0040517